ABC transporters in lipid homeostasis

Organism: Homo sapiens
Source: Reactome R-HSA-1369062; GO: lipid transport (GO:0006869)

Part of: ABC-family protein mediated transport

A defined subset of the ABC transporter superfamily, the ABCA transporters, are highly expressed in monocytes and macrophages and are regulated by cholesterol flux which may indicate their role in in chronic inflammatory diseases (Schmitz and Kaminski 2001, Schmitz et al. 2000). Some D and G members of the ABC transporter family are also important in lipid transport (Voloshyna & Reiss 2011, Morita & Imanaka 2012, Morita et al. 2011).
References, PMID: 11048892, 11229879, 22366764, 21039332, 21352852

Steps, following the curated links (steps without a link are placed after those that make their inputs):

Step 1: ABCAs mediate lipid efflux
The exact roles of ABCA2 (Vulevic et al. 2001, Kaminski et al. 2001), ABCA6 (Kaminski & Wenzel et al. 2001), ABCA9 (Piehler et al. 2002) and ABCA10 (Wenzel et al. 2003), candidates for ABC lipid transporter-related activities, need to be elucidated. Even thought cholesterol-responsiveness has been noted in experimental systems, contribution of these proteins in regulation or in active transport is not yet clear.
CHOL [cytosol] + H2O [cytosol] + ATP [cytosol] → ADP [cytosol] + Pi [cytosol] + CHOL [extracellular region]
Enzyme or catalyst: ABCA cholesterol transporters [plasma membrane], lipid carrier activity
Where:
  CHOL = cholesterol
  ABCA cholesterol transporters = any of ABCA2, ABCA6, ABCA9, ABCA10
References, PMID: 11435397, 11309290, 12150964, 12821155, 11478798, 11178988

Step 2: ABCA5 transports CHOL from lysosomal lumen to cytosol
The ABC transporter subfamily A member ABCA5 is thought to mediate cholesterol (CHOL) efflux from lysosomes (Petry et al. 2003). ABCA5 defects are associated with autosomal recessive congenital generalised hypertrichosis terminalis (CGHT; MIM:135400). Lysosomal function is reduced with an accumulation of autophagosomes and their cargo as well as increased endolysosomal cholesterol in CGHT keratinocytes, resulting in hair overgrowth (DeStefano et al. 2014).
H2O [cytosol] + ATP [cytosol] + CHOL [lysosomal lumen] → ADP [cytosol] + Pi [cytosol] + CHOL [cytosol]
Enzyme or catalyst: ABCA5 [lysosomal membrane], lipid carrier activity
References, PMID: 24831815, 12504089

Step 3: ABCAs mediate lipid influx
The exact roles of ABCA2 (Vulevic et al. 2001, Kaminski et al. 2001), ABCA6 (Kaminski & Wenzel et al. 2001), ABCA9 (Piehler et al. 2002) and ABCA10 (Wenzel et al. 2003), candidates for ABC lipid transporter-related activities, need to be elucidated. Even thought cholesterol-responsiveness has been noted in experimental systems, contribution of these proteins in regulation or in active transport is not yet clear.
H2O [cytosol] + ATP [cytosol] + CHOL [extracellular region] → ADP [cytosol] + Pi [cytosol] + CHOL [cytosol]
Enzyme or catalyst: ABCA cholesterol transporters [plasma membrane], lipid carrier activity
References, PMID: 11435397, 11309290, 12150964, 12821155, 11478798, 11178988

Step 4: ABCG1-mediated transport of intracellular cholesterol to the cell surface
In an ATP-dependent reaction, ABCG1 mediates the movement of intracellular cholesterol to the extracellular face of the plasma membrane. In a tissue culture model system, the active form of ABCG1 is predominantly a tetramer (Vuaghan and Oram 2005). The number of lipid molecules transported per ATP consumed is not known.
CHOL [transport vesicle membrane] + H2O [cytosol] + ATP [cytosol] → ADP [cytosol] + Pi [cytosol] + CHOL [plasma membrane]
Enzyme or catalyst: ABCG1 dimer [plasma membrane], cholesterol transfer activity
Where:
  ABCG1 dimer = complex of 2 ABCG1
References, PMID: 15994327
Leads on, in another pathway, to: Spherical HDL binds membrane-associated free cholesterol and phospholipids (in HDL remodeling); Discoidal HDL binds membrane-associated free cholesterol (in HDL remodeling)

Step 5: ABCG4 may mediate cholesterol efflux
Human ABCG4 shows sequence homology to the Drosophila white gene, the product of which must dimerise to become functionally active. ABCG4 is closely related to ABCG1 with 74% identity and is thus thought to play a role in the efflux of excess cholesterol (Engel et al. 2001). Northern Blot analysis shows that ABCG4 is expressed specifically in brain and the eye (Oldfield et al. 2002).
CHOL [cytosol] + H2O [cytosol] + ATP [cytosol] → ADP [cytosol] + Pi [cytosol] + CHOL [extracellular region]
Enzyme or catalyst: ABCG4 dimer [plasma membrane], cholesterol transfer activity
Where:
  ABCG4 dimer = complex of 2 ABCG4
References, PMID: 11606068, 12183068

Step 6: PEX-19 docks ABCD1/D2/D3 to peroximal membrane
PEX19 is a chaperone protein that binds a broad spectrum of peroxisomal membrane proteins (PMPs), and interacts with regions of PMPs required for their targeting to peroxisomes. PEX3 is required for PEX19 to dock at peroxisomes, interacts specifically with the docking domain of PEX19, and is required for recruitment of the PEX19 docking domain to peroxisomes. The ABC transporters D1, D2 and D3 must first form dimers to become fully functional (Liu et al.1999) which then can bind with PEX19.
PEX19:ABCD1/2/3 [cytosol] + PEX3 [peroxisomal membrane] → PEX19 {S-farnesyl-L-cysteine at 296} [cytosol] + PEX3 [peroxisomal membrane] + ABCD1-3 dimers [peroxisomal membrane]
Where:
  PEX19:ABCD1/2/3 = complex of PEX19 {S-farnesyl-L-cysteine at 296}, ABCD1/2/3 dimers
  ABCD1/2/3 dimers = any of ABCD1:ABCD1, ABCD1:ABCD2, ABCD1:ABCD3, ABCD2:ABCD3
  ABCD1:ABCD1 = complex of 2 ABCD1
  ABCD1:ABCD2 = complex of ABCD1, ABCD2
  ABCD1:ABCD3 = complex of ABCD1, ABCD3
  ABCD2:ABCD3 = complex of ABCD2, ABCD3
  ABCD1-3 dimers = any of ABCD1 homodimer, ABCD1:ABCD2, ABCD1:ABCD3, ABCD2:ABCD3
  ABCD1 homodimer = complex of 2 ABCD1
References, PMID: 9345306, 10551832, 10704444, 10777694, 15007061
Followed by: step 7

Step 7: ABCD1-3 dimers transfer LCFAs from cytosol to peroxisomal matrix
The 70-kDa peroxisomal membrane protein (PMP70) and the adrenoleukodystrophy protein (ALDP aka ABCD1) are half ATP binding cassette (ABC) transporters in the peroxisome membrane. They are involved in metabolic transport of long and very long chain fatty acids into peroxisomes. Mutations in the ALD gene result in the X-linked neurodegenerative disorder adrenoleukodystrophy (ALD; MIM:300100). ABCD1 deficiency impairs the peroxisomal beta-oxidation of very long-chain fatty acids (VLCFA) and facilitates their further chain elongation by ELOVL1 resulting in accumulation of VLCFA in plasma and tissues. While all patients with ALD have mutations in the ABCD1 gene, there is no general genotype-phenotype correlation. In addition to ABCD1, other genes and environmental factors determine clinical features of ALD (Kemp et al. 2012, Berger et al. 2014).
LCFA(-) [cytosol] + H2O [cytosol] + ATP [cytosol] → ADP [cytosol] + LCFA [peroxisomal matrix] + Pi [cytosol]
Enzyme or catalyst: ABCD1-3 dimers [peroxisomal membrane], long-chain fatty acid transmembrane transporter activity (EC 7.6.2.4)
Where:
  LCFA(-) = long-chain fatty acid anion
  LCFA = long-chain fatty acid anion
References, PMID: 8411712, 12176987, 8507690, 10777694, 15209530, 11248239
Follows, from another pathway: FAR1 reduces PalmCoA to HXOL (in Wax biosynthesis); FAR2 reduces PalmCoA to HXOL (in Wax biosynthesis)
Leads on, in another pathway, to: 1-palmitoylglycerone phosphate + hexadecanol => O-hexadecylglycerone phosphate + palmitate (in Plasmalogen biosynthesis)

Step 8: ABCG5:ABCG8-mediated export of cholesterol and phytosterols
The complex of ATP-binding cassette sub-family G members 5 and 8 (ABCG5:ABCG8) in the plasma membrane mediates the ATP-dependent export of cytosolic sterols (cholesterol and phytosterols). Mutations affecting the ABCG5/8 proteins are associated with the accumulation of high levels of cholesterol and phytosterols in the body, demonstrating the specificity and physiological importance of this process (Berge et al. 2000). Human ABCG5/8 has not been studied in detail, but the homologous mouse protein complex mediate ATP-dependent sterol export (Wang et al. 2006). The mouse proteins localize to the apical plasma membranes of enterocytes and hepatocytes, consistent with the hypothesis that in vivo ABCG5/8 mediates sterol export into the gut lumen and from hepatocytes into the bile (Graf et al. 2003).
sterols [cytosol] + H2O [cytosol] + ATP [cytosol] → sterols [extracellular region] + ADP [cytosol] + Pi [cytosol]
Enzyme or catalyst: ABCG5:ABCG8 [plasma membrane], ABC-type sterol transporter activity
Where:
  sterols = any of CHOL, phytosterols
  ABCG5:ABCG8 = complex of ABCG8, ABCG5
References, PMID: 16867993, 14504269, 11099417

Step 9: ABCA7:Apo1A-mediated phospholipid efflux
ABCA7 has the ability to bind apolipoproteins and promote efflux of cellular phospholipids and may have a possible role in cellular phospholipid metabolism in peripheral tissues. Like many other ABC-transporters, the exact role of ABCA7 is waiting to be elucidated.
ABCA7-dependent phospholipids [cytosol] + H2O [cytosol] + ATP [cytosol] → ABCA7-dependent phospholipids [extracellular region] + ADP [cytosol] + Pi [cytosol]
Enzyme or catalyst: ABCA7-1:ApoA1 complex [plasma membrane], phospholipid transfer activity (active unit: ABCA7-1)
Where:
  ABCA7-dependent phospholipids = any of SPHM, PC
  SPHM = sphingomyelin d18:1
  PC = 1,2-diacyl-sn-glycero-3-phosphocholine
  ABCA7-1:ApoA1 complex = complex of APOA1(25-267), ABCA7-1
References, PMID: 10873640, 14592415, 12509503, 14570867, 12917409, 11095984

Step 10: ABCA3 transports PC, PG from ER membrane to lamellar body
ATP-binding cassette sub-family A member 3 (ABCA3) plays an important role in the formation of pulmonary surfactant, probably by transporting phospholipids such as phosphatidylcholine (PC) and phosphatidylglycerol (PG) from the ER membrane to lamellar bodies (LBs). PC and PG are the major phospholipid constituents of pulmonary surfactant. LBs are the surfactant storage organelles of type II epithelial cells from where phospholipids can be secreted together with surfactant proteins (SFTPs) into the alveolar airspace (Klugbauer & Hofmann 1996, Yamano et al. 2001). Defects in ABCA3 are the cause of pulmonary surfactant metabolism dysfunction type 3 (SMDP3; MIM:610921) (Shulenin et al. 2004).
PC, PG [endoplasmic reticulum membrane] + H2O [cytosol] + ATP [cytosol] → PC, PG [lamellar body] + ADP [cytosol] + Pi [cytosol]
Enzyme or catalyst: ABCA3 [lamellar body membrane], lipid carrier activity
Where:
  PC, PG = any of PC, PG
  PG = 1,2-diacyl-sn-glycero-3-phospho-(1'-sn-glycerol)(1-)
References, PMID: 11718719, 8706931, 15044640

Step 11: ABCA12 transports lipids from cytosol to extracellular region
ATP-binding cassette sub-family A member 12 (ABCA12) is thought to function as an epidermal keratinocyte lipid transporter. Lipids such as glucosylceramides and gangliosides form extracellular lipid layers in the stratum corneum of the epidermis, essential for skin barrier function (Akiyama et al. 2005). Mutations in ABCA12 can cause autosomal recessive congenital ichthyoses (ARCI).
lipid [cytosol] + H2O [cytosol] + ATP [cytosol] → ADP [cytosol] + lipid [extracellular region] + Pi [cytosol]
Enzyme or catalyst: ABCA12 [plasma membrane], lipid carrier activity
References, PMID: 16007253

Participating genes (18): ABCA10, ABCA12, ABCA2, ABCA3, ABCA5, ABCA6, ABCA7, ABCA9, ABCD1, ABCD2, ABCD3, ABCG1, ABCG4, ABCG5, ABCG8, APOA1, PEX19, PEX3